# B4galt6 (Beta-1,4-galactosyltransferase 6, O88419), Rattus norvegicus

Lipid metabolism enzyme curated in SwissLipids (SLP:000000764). Curated reactions: 1.

- UDP-alpha-D-galactose + Glucosyl ceramide (d18:1(4E)) => UDP + H+ + Lactosyl ceramide (d18:1(4E)) [RHEA:31496]